Ankrah2021 - Genome scale metabolic model of Drosophila gut microbe Lactobacillus plantarum (BioModels MODEL2002040006): Pyrimidine metabolism (UMP biosynthesis)
Organism: Lactiplantibacillus plantarum
5 reactions and 6 genes.

- L-Aspartate + Carbamoyl phosphate -> N-Carbamoyl-L-aspartate + H+ + Phosphate in the cytoplasm. Aspartate carbamoyltransferase (EC 2.1.3.2), encoded by LpDm1_0630.
- N-Carbamoyl-L-aspartate + H+ <-> (S)-Dihydroorotate + H2O in the cytoplasm. Dihydroorotase (EC 3.5.2.3), encoded by LpDm1_0631.
- (S)-Dihydroorotate + NAD+ <-> H+ + NADH + Orotate in the cytoplasm. Dihydoorotic acid dehydrogenase NAD (EC 1.3.1.14), encoded by LpDm1_0634.
- Orotate + 5-Phospho-alpha-D-ribose 1-diphosphate -> Orotidine 5-phosphate + Diphosphate in the cytoplasm. Orotate phosphoribosyltransferase (EC 2.4.2.10), encoded by LpDm1_0636 or LpDm1_0615.
- H+ + Orotidine 5-phosphate -> CO2 + UMP in the cytoplasm. Orotidine-5'-phosphate decarboxylase (EC 4.1.1.23), encoded by LpDm1_0635.

Genes: LpDm1_0630, LpDm1_0631, LpDm1_0636, LpDm1_0615, LpDm1_0635, LpDm1_0634